tomm22 (ZFIN:ZDB-GENE-030131-9810)
Organism: Danio rerio
Type: Gene Ontology causal activity model

Annotated activities:
- tomm22 acts causally upstream of or within liver development [mutant phenotype: PMID 20483998]